A drug

## Properties
  Source: Atropa belladonna
  Component: Hyoscyamine, Atropine, Norhyoscyamine, Scopolamine

## Efficacy
  Analgesic, Anti-inflammatory, Muscle relaxant

Name of this drug: Belladonna (USP)
KEGG drug D03069
Also called: Belladonna extract (JP18)

## Classification
  Anatomical Therapeutic Chemical (ATC) classification > A ALIMENTARY TRACT AND METABOLISM > A03 DRUGS FOR FUNCTIONAL GASTROINTESTINAL DISORDERS > A03B BELLADONNA AND DERIVATIVES, PLAIN > A03BA Belladonna alkaloids, tertiary amines > A03BA04 Belladonna total alkaloids
  Classification of Japanese OTC drugs > Agents for integumentary system > 57 Analgesic, antipruritic, astringent, and anti-inflammatory remedies (incl. gel patches)
  Risk category of Japanese OTC drugs > Second-class OTC drugs > Inorganic and organic chemicals > Belladonna extract
  Risk category of Japanese OTC drugs > Second-class OTC drugs > Crude drugs > Belladonna
  Risk category of Japanese OTC drugs > Third-class OTC drugs > Crude drugs > Belladonna
  Crude drugs > Dicot plants: asterids > Solanaceae (nightshade family)
  Drugs listed in the Japanese Pharmacopoeia > Crude drugs

## Comment
  Major component: Hyoscyamine
  ATC code: A03BA04
  Chemical structure group: DG00054

## Cross-references
  CAS: 8007-93-0
  PubChem: 17397224
